Reaction: C80 Medium chain length phenyl Polyhydroxyalkanoate (MNXM1092055) [side 1] = C80 Medium chain length phenyl Polyhydroxyalkanoate (MNXM1092055) [side 2]
Mass and charge balanced. Transport between compartments.
Compounds:
- C80 Medium chain length phenyl Polyhydroxyalkanoate (MNXM1092055; biggM:C80pPHA)

The same reaction in each source database:
- BiGG: C80 Medium chain length phenyl Polyhydroxyalkanoate [model boundary] = C80 Medium chain length phenyl Polyhydroxyalkanoate [cytosol]

Names: C80pPHA demand

Source identifiers: BiGG DM_C80pPHA_c
MetaNetX MNXR155885
